Pathway: L-threonine biosynthesis
Organism: Paracoccidioides brasiliensis (strain Pb18)

Class: Amino-acid biosynthesis

Sub-pathway: L-threonine from L-aspartate
Step 3 of 5: Homoserine dehydrogenase, gene PADG_00663, UniProt C1G1C3, EC 1.1.1.3
  L-aspartate 4-semialdehyde + NADPH + H(+) => L-homoserine + NADP(+) [RHEA:15761] PMID:36934778
  L-aspartate 4-semialdehyde + NADH + H(+) => L-homoserine + NAD(+) [RHEA:15757]
  Cofactors: a metal cation
  Evidence for the pathway: curator inference (PMID:36934778)
